Drug: Butabarbital (USP)
KEGG drug D03180
Also called: Secbutabarbital (BAN)

Properties:
* Formula: C10H16N2O3
* Exact mass: 212.1161
* Mol weight: 212.25

Efficacy:
* Sedative-hypnotic

Pathways of the targets:
* Neuroactive ligand-receptor interaction (hsa04080)
* GABAergic synapse (hsa04727)

Class:
* Neuropsychiatric agent
* DG01837  Barbiturate sedative-hypnotics

Classification:
* Drug groups > Neuropsychiatric agent > DG01837  Barbiturate sedative-hypnotics > DG01308  Butabarbital
* Target-based classification of drugs > Ion channels > Ligand-gated ion channels > GABA (ionotropic) > GABR
* Narcotics and psychotropics in Japan [br08308.html] > Psychotropics by Cabinet order Article 3 (78 substances)

Comment:
* Barbiturates
* Same as: C07827
* Chemical structure group: DG01308

Cross-references:
* CAS: 125-40-6
* PubChem: 17397334
* LigandBox: D03180
* NIKKAJI: J5.371F
